MNXR167852: reaction in the MetaNetX namespace

Reaction: (5Z,8Z,11Z,14Z)-eicosatetraenoate (MNXM1107770) + a 1-acyl-sn-glycero-3-phosphocholine (MNXM1108002) = 1-acyl-2-(5Z,8Z,11Z,14Z-eicosatetraenoyl)-sn-glycero-3-phosphocholine (MNXM146777) + H2O (WATER)
Not balanced or not checked.
Compounds:
- (5Z,8Z,11Z,14Z)-eicosatetraenoate (MNXM1107770; chebi:32395), C20H31O2, charge -1, SMILES CCCCC/C=C\C/C=C\C/C=C\C/C=C\CCCC(=O)[O-]
- a 1-acyl-sn-glycero-3-phosphocholine (MNXM1108002; chebi:58168), C9H19NO7P*, charge 0, SMILES [*]C(=O)OC[C@@H](O)COP(=O)([O-])OCC[N+](C)(C)C
- 1-acyl-2-(5Z,8Z,11Z,14Z-eicosatetraenoyl)-sn-glycero-3-phosphocholine (MNXM146777; chebi:75063), C29H49NO8P*, charge 0, SMILES [*]C(=O)OC[C@H](COP(=O)([O-])OCC[N+](C)(C)C)OC(=O)CCC/C=C\C/C=C\C/C=C\C/C=C\CCCCC
- H2O (WATER; mnx:WATER), H2O, charge 0, SMILES [H]O[H]

The same reaction in each source database:
- Rhea 40651: 1-acyl-2-(5Z,8Z,11Z,14Z-eicosatetraenoyl)-sn-glycero-3-phosphocholine + H2O = a 1-acyl-sn-glycero-3-phosphocholine + (5Z,8Z,11Z,14Z)-eicosatetraenoate + H(+)
